Pathway: glycogen biosynthesis
Organism: Salmonella paratyphi B (strain ATCC BAA-1250 / SPB7)

Class: Glycan biosynthesis

Member: Glycogen synthase, gene glgA (SPAB_04390), UniProt A9MTV1, EC 2.4.1.21
  [(1->4)-alpha-D-glucosyl](n) + ADP-alpha-D-glucose = [(1->4)-alpha-D-glucosyl](n+1) + ADP + H(+) [RHEA:18189]
  Function: Synthesizes alpha-1,4-glucan chains using ADP-glucose.
  Evidence for the pathway: by sequence model
Member: 1,4-alpha-glucan branching enzyme GlgB, gene glgB (SPAB_04393), UniProt A9MTV4, EC 2.4.1.18
  Transfers a segment of a (1->4)-alpha-D-glucan chain to a primary hydroxy group in a similar glucan chain.
  Function: Catalyzes the formation of the alpha-1,6-glucosidic linkages in glycogen by scission of a 1,4-alpha-linked oligosaccharide from growing alpha-1,4-glucan chains and the subsequent attachment of the oligosaccharide to the alpha-1,6 position.
  Evidence for the pathway: by sequence model
Member: Glucose-1-phosphate adenylyltransferase, gene glgC (SPAB_04391), UniProt A9MTV2, EC 2.7.7.27
  alpha-D-glucose 1-phosphate + ATP + H(+) = ADP-alpha-D-glucose + diphosphate [RHEA:12120]
  Regulation: Allosterically activated by fructose-1,6-bisphosphate (F16BP) and inhibited by AMP.
  Evidence for the pathway: by sequence model
